Curated chemical-gene interactions, Comparative Toxicogenomics Database
Organism: Homo sapiens

The compound results in decreased localization of protein:
- ATF2, CREB1, FOS, NFKB1, REL, RELA (PMID 15531295)

The compound results in decreased expression of mRNA:
- CSF2, IL1B, IL6, TNF (PMID 15531295)
- UGDH (PMID 16292757)

The compound binds to protein:
- FGFR1, IGF1R, MET, TGFBR1 (PMID 28341137)
- NR1I2 (PMID 23707768)

The compound results in increased expression of protein:
- ABCB1, CYP3A4, NR1I2 (PMID 23707768)
- BAX (PMID 28341137)

The compound results in decreased expression of protein:
- BCL2, CAT (PMID 28341137)
- MMP2, MMP9 (PMID 15531295)

The compound results in decreased secretion of protein:
- CSF2, IL1B, IL6, TNF (PMID 15531295)

The compound results in increased expression of mRNA:
- ABCB1, CYP3A4 (PMID 23707768)
- UTRN (PMID 22028826)

The compound results in increased cleavage of protein:
- CASP3, CASP9 (PMID 28341137)

The compound analog results in decreased expression of protein:
- ABCB1 (PMID 37244399)

The compound affects the localization of protein:
- CYCS (PMID 28341137)

The compound results in increased activity of protein:
- NR1I2 (PMID 25455453)

Interactions in context:
- Ketoconazole inhibits the reaction [NR1I2 protein promotes the reaction [the compound results in increased expression of ABCB1 mRNA]] (PMID 23707768)
- Ketoconazole inhibits the reaction [NR1I2 protein promotes the reaction [the compound results in increased expression of ABCB1 protein]] (PMID 23707768)
- NR1I2 protein promotes the reaction [the compound results in increased expression of ABCB1 mRNA] (PMID 23707768)
- NR1I2 protein promotes the reaction [the compound results in increased expression of ABCB1 protein] (PMID 23707768)
- [the compound analog co-treated with Paclitaxel] results in increased expression of BAX protein (PMID 37244399)
- the compound inhibits the reaction [Curcumin results in decreased expression of BAX protein] (PMID 30935902)
- [the compound analog co-treated with Paclitaxel] results in decreased expression of BCL2 protein (PMID 37244399)
- [the compound co-treated with Curcumin] results in decreased expression of BCL2 protein (PMID 30935902)
- [the compound analog co-treated with Paclitaxel] results in increased cleavage of CASP3 protein (PMID 37244399)
- the compound inhibits the reaction [Curcumin results in decreased expression of CASP3 protein] (PMID 30935902)
- the compound inhibits the reaction [Curcumin results in decreased expression of CCND1 protein] (PMID 30935902)
- [the compound co-treated with Curcumin] results in decreased expression of CDKN1A protein (PMID 30935902)
- [the compound co-treated with Curcumin] results in decreased expression of CTNNB1 protein (PMID 30935902)
- the compound inhibits the reaction [Tetrachlorodibenzodioxin results in increased expression of CYP1A1 mRNA] (PMID 17012224)
- Ketoconazole inhibits the reaction [NR1I2 protein promotes the reaction [the compound results in increased expression of CYP3A4 mRNA]] (PMID 23707768)
- Ketoconazole inhibits the reaction [NR1I2 protein promotes the reaction [the compound results in increased expression of CYP3A4 protein]] (PMID 23707768)
- NR1I2 protein promotes the reaction [the compound results in increased expression of CYP3A4 mRNA] (PMID 23707768)
- NR1I2 protein promotes the reaction [the compound results in increased expression of CYP3A4 protein] (PMID 23707768)
- [the compound co-treated with NR1I2 protein] results in increased expression of CYP3A4 mRNA (PMID 23707768)
- the compound inhibits the reaction [Tetradecanoylphorbol Acetate affects the localization of FOS protein] (PMID 21354279)
- the compound inhibits the reaction [Tetradecanoylphorbol Acetate affects the localization of JUN protein] (PMID 21354279)
- the compound inhibits the reaction [Tetradecanoylphorbol Acetate results in increased phosphorylation of JUN protein] (PMID 21354279)
- the compound inhibits the reaction [Tetradecanoylphorbol Acetate results in increased phosphorylation of MAPK1 protein] (PMID 21354279)
- the compound inhibits the reaction [Tetradecanoylphorbol Acetate results in increased phosphorylation of MAPK3 protein] (PMID 21354279)
- the compound inhibits the reaction [Tetradecanoylphorbol Acetate results in increased expression of MMP14 mRNA] (PMID 21354279)
- the compound inhibits the reaction [Tetradecanoylphorbol Acetate results in increased expression of MMP14 protein] (PMID 21354279)
- the compound inhibits the reaction [Tetradecanoylphorbol Acetate results in increased expression of MMP9 mRNA] (PMID 21354279)
- the compound inhibits the reaction [Tetradecanoylphorbol Acetate results in increased expression of MMP9 protein] (PMID 21354279)
- Ketoconazole inhibits the reaction [the compound promotes the reaction [NCOA1 protein binds to NR1I2 protein]] (PMID 23707768)
- the compound promotes the reaction [NCOA1 protein binds to NR1I2 protein] (PMID 23707768)
- the compound inhibits the reaction [Tetradecanoylphorbol Acetate results in increased degradation of NFKBIA protein] (PMID 21354279)
- [the compound analog co-treated with Paclitaxel] results in increased cleavage of PARP1 protein (PMID 37244399)
- the compound inhibits the reaction [Tetradecanoylphorbol Acetate results in increased phosphorylation of and affects the localization of PRKCA protein] (PMID 21354279)
- the compound inhibits the reaction [Tetradecanoylphorbol Acetate affects the localization of RELA protein] (PMID 21354279)
- the compound inhibits the reaction [Tetradecanoylphorbol Acetate results in increased phosphorylation of RELA protein] (PMID 21354279)
- [the compound co-treated with Curcumin] results in decreased expression of TP53 protein (PMID 30935902)

Effects on cell and tissue processes:
- the compound promotes the reaction [Fluorouracil results in decreased cell population proliferation], in HL-60 Cells (PMID 17541943)
- the compound promotes the reaction [Fluorouracil results in decreased cell population proliferation], in Breast, Cell Line, Tumor (PMID 17541943)
- [the compound co-treated with Curcumin] results in decreased cellular metabolic process, in Thyroid Gland, Cell Line, Tumor (PMID 30935902)
- [the compound co-treated with Curcumin] results in increased cellular response to DNA damage stimulus, in Thyroid Gland, Cell Line, Tumor, Cell Nucleus (PMID 30935902)
- [[the compound co-treated with Curcumin] results in increased negative regulation of mitotic cell cycle] which results in increased G2/M transition of mitotic cell cycle, in Thyroid Gland, Cell Line, Tumor (PMID 30935902)
- [[the compound co-treated with Curcumin] results in increased negative regulation of mitotic cell cycle] which results in decreased mitotic S phase, in Thyroid Gland, Cell Line, Tumor (PMID 30935902)
- the compound results in increased negative regulation of cell population proliferation, in HEK293 Cells (PMID 29555536)
- [the compound co-treated with Curcumin] results in increased negative regulation of mitotic cell cycle, in Thyroid Gland, Cell Line, Tumor (PMID 30935902)
- [the compound analog co-treated with Paclitaxel] results in increased positive regulation of apoptotic process, in Ovary, Cell Line, Tumor (PMID 37244399)
- the compound results in increased positive regulation of apoptotic process, in Hep G2 Cells (PMID 28341137)
- CAT protein inhibits the reaction [the compound results in increased positive regulation of cell death], in Hep G2 Cells (PMID 28341137)
- the compound results in decreased positive regulation of cell population proliferation, in Hep G2 Cells (PMID 28341137)
- the compound promotes the reaction [Hydrogen Peroxide results in increased positive regulation of intrinsic apoptotic signaling pathway], in Hep G2 Cells (PMID 28341137)
- the compound results in increased positive regulation of mitochondrial membrane permeability, in Hep G2 Cells (PMID 28341137)
- the compound results in increased positive regulation of reactive oxygen species biosynthetic process, in Hep G2 Cells (PMID 28341137)
- [[the compound analog results in decreased expression of ABCB1 protein] which co-treated with Paclitaxel] affects regulation of cell cycle G2/M phase transition, in Ovary, Cell Line, Tumor (PMID 37244399)

Compound: piperine (MeSH C008922)
